Hypoxia-Induced Neuroinflammation in Alzheimer’s Disease: Potential Neuroprotective Effects of Centella asiatica
Hypoxia-Induced Neuroinflammation in Alzheimer’s Disease: Potential Neuroprotective Effects of Centella asiatica. Aqilah Hambali, et al. Front Physiol. 2021;12:712317. PMC8551388, F3

The possible targets of Centella asiatica as neuroprotection in hypoxia-induced neuroinflammation – the pathophysiology of AD. We propose several targets for Centella asiatica (CA) which (1) suppresses the formation of Aβ plaques (2) inhibits or suppresses the dysregulation of calcium homeostasis (3) attenuates the effect of Aβ plaques formation towards the dysregulation of calcium homeostasis, oxidative stress and neuroinflammation and (4) attenuates the activation of NF-κβ signalling pathway as well as enhances the activation of Nrf2 signalling pathway, resulting in neuroprotection.

Candidate Homo sapiens genes, from OCR of the figure and alias matching: CAT, APP, KEAP1, IL1B
